Text mining of the figure suggests these Homo sapiens genes: TBXAS1, APC, TRIM3, CYP3A4

Caption: Schematic representation of the metabolic pathway of irinotecan.
Paper: Role of Toll-like receptor 4 in Drug-drug Interaction between Paclitaxel and Irinotecan in vitro. Pankajini Mallick, et al. Toxicol In Vitro. ;41:75-82. PMC5479719, F1
Pathway figure: Schematic representation of the metabolic pathway of irinotecan
